A KEGG ortholog group

Reactions catalysed
  Acyl-CoA + 1-Acyl-sn-glycero-3-phosphoglycerol <=> CoA + Phosphatidylglycerol (R09036)

Pathways
  Glycerophospholipid metabolism (map00564)

Functional classification
  KEGG Orthology (KO) > Brite Hierarchies > Protein families: metabolism > Lipid biosynthesis proteins
  Lipid biosynthesis proteins > Phospholipid acyltransferase > LPAAT/LPLAT

The ortholog described above: lysophosphatidylglycerol acyltransferase 1
KEGG ortholog K13514
Symbol: LPGAT1
EC: 2.3.1.-

Genes in model organisms
  Homo sapiens (human): LPGAT1
  Mus musculus (house mouse): Lpgat1
  Caenorhabditis elegans (nematode): acl-14
  Rattus norvegicus (rat): Lpgat1
  Danio rerio (zebrafish): lpgat1

References
  Yang Y et al. Identification and characterization of a gene encoding human LPGAT1, an endoplasmic reticulum-associated lysophosphatidylglycerol acyltransferase. J Biol Chem 279:55866-74 (2004) doi:10.1074/jbc.M406710200
